Air Pollutants (part 72 of 72)
Homo sapiens, Comparative Toxicogenomics Database, MeSH D000393

- [Air Pollutants results in increased abundance of Particulate Matter] which results in increased protein import into nucleus, in Turbinates, Fibroblasts, Cells, Cultured (PMID 30758914)
- [Air Pollutants results in increased abundance of Particulate Matter] which results in increased protein import into nucleus, in Bronchi, Epithelial Cells, Cell Line (PMID 26419736)
- [[Air Pollutants results in increased abundance of Particulate Matter] which results in increased protein import into nucleus] which results in increased import of NFE2L2 protein, in Turbinates, Fibroblasts, Cells, Cultured (PMID 30758914)
- [[Air Pollutants results in increased abundance of Particulate Matter] which results in increased protein import into nucleus] which results in increased import of NFE2L2 protein, in Bronchi, Epithelial Cells, Cell Line (PMID 26419736)
- Thioctic Acid promotes the reaction [[[Air Pollutants results in increased abundance of Particulate Matter] which results in increased protein import into nucleus] which results in increased import of NFE2L2 protein], in Turbinates, Fibroblasts, Cells, Cultured (PMID 30758914)
- Air Pollutants results in decreased psychomotor behavior, in Brain (PMID 20019914)
- Acetylcysteine inhibits the reaction [Glucose promotes the reaction [Air Pollutants results in increased reactive oxygen species biosynthetic process]], in U937 Cells (PMID 26179980)
- Air Pollutants analog results in increased reactive oxygen species biosynthetic process, in A549 Cells (PMID 23943255)
- [Air Pollutants results in increased abundance of Ozone] which results in increased reactive oxygen species biosynthetic process, in Bronchi, Epithelial Cells, Cell Line (PMID 21621609)
- [Air Pollutants results in increased abundance of Particulate Matter] which results in increased reactive oxygen species biosynthetic process, in Turbinates, Fibroblasts, Cells, Cultured (PMID 30758914)
- [Air Pollutants results in increased abundance of Particulate Matter] which results in increased reactive oxygen species biosynthetic process, in Bronchi, Epithelial Cells, Cell Line, Mitochondria (PMID 30278417)
- [Air Pollutants results in increased abundance of Particulate Matter] which results in increased reactive oxygen species biosynthetic process, in Bronchi, Epithelial Cells, Cell Line, Intracellular Space (PMID 26382838, 29753072)
- [Air Pollutants results in increased abundance of Particulate Matter] which results in increased reactive oxygen species biosynthetic process, in Keratinocytes, Cells, Cultured (PMID 29731195)
- [Air Pollutants results in increased abundance of Particulate Matter] which results in increased reactive oxygen species biosynthetic process, in Bronchi, Epithelial Cells, Cell Line (PMID 26419736)
- Air Pollutants results in increased reactive oxygen species biosynthetic process, in U937 Cells (PMID 26179980)
- brusatol inhibits the reaction [Thioctic Acid inhibits the reaction [[Air Pollutants results in increased abundance of Particulate Matter] which results in increased reactive oxygen species biosynthetic process]], in Turbinates, Fibroblasts, Cells, Cultured (PMID 30758914)
- CAT protein inhibits the reaction [Glucose promotes the reaction [Air Pollutants results in increased reactive oxygen species biosynthetic process]], in U937 Cells (PMID 26179980)
- dorsomorphin promotes the reaction [[Air Pollutants results in increased abundance of Particulate Matter] which results in increased reactive oxygen species biosynthetic process], in Bronchi, Epithelial Cells, Cell Line, Intracellular Space (PMID 29753072)
- Glucose promotes the reaction [Air Pollutants results in increased reactive oxygen species biosynthetic process], in U937 Cells (PMID 26179980)
- ITGB4 inhibits the reaction [[Air Pollutants results in increased abundance of Ozone] which results in increased reactive oxygen species biosynthetic process], in Bronchi, Epithelial Cells, Cell Line (PMID 20510671)
- Thioctic Acid inhibits the reaction [[Air Pollutants results in increased abundance of Particulate Matter] which results in increased reactive oxygen species biosynthetic process], in Turbinates, Fibroblasts, Cells, Cultured (PMID 30758914)
- [Air Pollutants results in increased abundance of Particulate Matter] which affects reactive oxygen species metabolic process, in A549 Cells, Extracellular Fluid (PMID 33007542)
- [[Air Pollutants results in increased abundance of Particulate Matter] which affects reactive oxygen species metabolic process] which results in decreased abundance of Reactive Oxygen Species, in A549 Cells, Extracellular Fluid (PMID 33007542)
- [Air Pollutants results in increased abundance of Particulate Matter] which results in increased reactive oxygen species metabolic process, in Bronchi, Epithelial Cells, Cell Line (PMID 35795853)
- [[Air Pollutants results in increased abundance of Particulate Matter] which results in increased reactive oxygen species metabolic process] which results in increased abundance of Reactive Oxygen Species, in Bronchi, Epithelial Cells, Cell Line (PMID 35795853)
- salvianolic acid B inhibits the reaction [[[Air Pollutants results in increased abundance of Particulate Matter] which results in increased reactive oxygen species metabolic process] which results in increased abundance of Reactive Oxygen Species], in Bronchi, Epithelial Cells, Cell Line (PMID 35795853)
- [Smoke results in increased abundance of Air Pollutants] which results in increased reactive oxygen species metabolic process, in Bronchi, Epithelial Cells, Cells, Cultured (PMID 38245732)
- [[Smoke results in increased abundance of Air Pollutants] which results in increased reactive oxygen species metabolic process] which results in increased abundance of Reactive Oxygen Species, in Bronchi, Epithelial Cells, Cells, Cultured (PMID 38245732)
- ST2825 inhibits the reaction [[[Air Pollutants results in increased abundance of Particulate Matter] which results in increased reactive oxygen species metabolic process] which results in increased abundance of Reactive Oxygen Species], in Bronchi, Epithelial Cells, Cell Line (PMID 35795853)
- Air Pollutants affects regulation of blood pressure, in Cardiovascular System (PMID 23646463, 33486990)
- Air Pollutants results in decreased regulation of blood pressure, in Cardiovascular System (PMID 30721825)
- [Air Pollutants results in increased abundance of Carbon Monoxide] which affects regulation of blood pressure, in Blood Vessels (PMID 28732501)
- [Air Pollutants results in increased abundance of Carbon Monoxide] which affects regulation of blood pressure, in Cardiovascular System, Blood (PMID 33603036)
- [Air Pollutants results in increased abundance of Nitrogen Dioxide] which affects regulation of blood pressure, in Cardiovascular System (PMID 27219456)
- [Air Pollutants results in increased abundance of Nitrogen Dioxide] which affects regulation of blood pressure, in Cardiovascular System, Blood (PMID 33603036)
- [Air Pollutants results in increased abundance of Nitrogen Oxides] which affects regulation of blood pressure, in Cardiovascular System, Blood (PMID 33603036)
- [Air Pollutants results in increased abundance of Polycyclic Aromatic Hydrocarbons] which affects regulation of blood pressure, in Cardiovascular System, Blood (PMID 33603036)
- [CDH13 intron SNP results in increased susceptibility to [Air Pollutants results in increased abundance of Particulate Matter]] which affects regulation of blood pressure, in Cardiovascular System, Blood (PMID 30476760)
- DNMT1 gene polymorphism affects the reaction [[Air Pollutants results in increased abundance of Ozone] which affects regulation of blood pressure], in Cardiovascular System (PMID 27219456)
- DNMT3B gene polymorphism affects the reaction [[Air Pollutants results in increased abundance of Ozone] which affects regulation of blood pressure], in Cardiovascular System (PMID 27219456)
- [NR2F2 gene SNP affects the susceptibility to [Air Pollutants results in increased abundance of Particulate Matter]] which affects regulation of blood pressure, in Cardiovascular System (PMID 37567956)
- [[Vehicle Emissions results in increased abundance of Air Pollutants] which results in increased abundance of Carbon] which affects regulation of blood pressure, in Cardiovascular System (PMID 26276052)
- [[Air Pollutants results in increased abundance of Nitrogen Dioxide] which affects regulation of cholesterol metabolic process] which affects the abundance of Cholesterol, in Serum (PMID 31622905)
- [[Air Pollutants results in increased abundance of Nitrogen Dioxide] which affects regulation of cholesterol metabolic process] which affects the abundance of Cholesterol, LDL, in Serum (PMID 31622905)
- Air Pollutants affects regulation of DNA methylation, in Mouth Mucosa, Cells (PMID 22591701)
- Air Pollutants affects regulation of DNA methylation, in Spermatozoa (PMID 39894374)
- [Air Pollutants results in increased abundance of Nitrogen Dioxide] which affects regulation of DNA methylation, in Spermatozoa (PMID 38559770)
- [Air Pollutants results in increased abundance of Ozone] which affects regulation of DNA methylation, in Spermatozoa (PMID 38559770)
- [Air Pollutants results in increased abundance of Particulate Matter] which affects regulation of DNA methylation, in Blood, Leukocytes (PMID 28843141)
- [Air Pollutants results in increased abundance of Particulate Matter] which affects regulation of DNA methylation, in Spermatozoa (PMID 38559770)
- [Air Pollutants results in increased abundance of Soot] which affects regulation of DNA methylation, in Blood, Leukocytes (PMID 28843141)
- [Air Pollutants results in increased abundance of Particulate Matter] which affects regulation of endothelial cell differentiation, in Blood, Endothelial Cells (PMID 27311922)
- [Air Pollutants results in increased abundance of Nitrogen Oxides] which affects regulation of gene expression, in Blood Cells (PMID 35091019)
- [Air Pollutants results in increased abundance of Ozone] which affects regulation of gene expression, in Blood Cells (PMID 35091019)
- [Air Pollutants results in increased abundance of [Particulate Matter co-treated with Ozone]] which affects regulation of gene expression, in Blood Cells (PMID 35091019)
- [Air Pollutants results in increased abundance of Particulate Matter] which affects regulation of gene expression, in Placenta (PMID 35248564, 35653832)
- [[Air Pollutants results in increased abundance of Particulate Matter] which affects regulation of genetic imprinting] which affects the methylation of H19 gene, in Fetal Blood (PMID 33287817)
- [[Air Pollutants results in increased abundance of Particulate Matter] which affects regulation of genetic imprinting] which affects the methylation of IGF2 gene, in Fetal Blood (PMID 33287817)
- [[Air Pollutants results in increased abundance of Nitrogen Dioxide] which affects regulation of glucose metabolic process] which affects the abundance of Blood Glucose, in Blood (PMID 32552747)
- [[Air Pollutants results in increased abundance of Particulate Matter] which affects regulation of glucose metabolic process] which affects the abundance of Blood Glucose, in Blood (PMID 29269753, 32552747)
- [[Vehicle Emissions results in increased abundance of Air Pollutants] which results in increased abundance of Carbon] which affects regulation of heart contraction, in Heart (PMID 26276052)
- Air Pollutants affects regulation of heart rate, in Heart (PMID 23646463)
- [Air Pollutants results in increased abundance of Carbon Monoxide] which affects regulation of heart rate, in Heart, Autonomic Nervous System (PMID 28129768)
- [Air Pollutants results in increased abundance of Nitric Oxide] which affects regulation of heart rate, in Heart, Autonomic Nervous System (PMID 28129768)
- [Air Pollutants results in increased abundance of Nitrogen Dioxide] which affects regulation of heart rate, in Heart, Autonomic Nervous System (PMID 28129768)
- [Air Pollutants results in increased abundance of Nitrogen Oxides] which affects regulation of heart rate, in Heart, Autonomic Nervous System (PMID 28129768)
- [Air Pollutants results in increased abundance of Ozone] which affects regulation of heart rate, in Heart, Autonomic Nervous System (PMID 28129768)
- [Air Pollutants results in increased abundance of Particulate Matter] which affects regulation of heart rate, in Heart, Autonomic Nervous System (PMID 28129768)
- [Air Pollutants results in increased abundance of Sulfur Dioxide] which affects regulation of heart rate, in Heart, Autonomic Nervous System (PMID 28129768)
- [IL6 promoter SNP affects the susceptibility to [[Vehicle Emissions results in increased abundance of Air Pollutants] which results in increased abundance of Particulate Matter]] which affects regulation of heart rate, in Heart (PMID 25133672)
- Air Pollutants affects regulation of heart rate by cardiac conduction, in Heart Ventricles (PMID 20194081)
- [Air Pollutants results in increased abundance of Particulate Matter] which affects regulation of histone H3-K27 acetylation, in Leukocytes (PMID 26276146)
- [Air Pollutants results in increased abundance of Particulate Matter] which affects regulation of homocysteine metabolic process, in Fetal Blood (PMID 30477822)
- Air Pollutants results in increased regulation of inflammatory response, in Lung (PMID 21897859)
- [Air Pollutants affects regulation of metabolic process] which affects the abundance of 2,5-furandicarboxylic acid, in Serum, Feces (PMID 38123012)
- [Air Pollutants affects regulation of metabolic process] which affects the abundance of 9-stearolic acid, in Serum, Feces (PMID 38123012)
- [Air Pollutants affects regulation of metabolic process] which affects the abundance of ceramide 1-phosphate analog, in Serum, Feces (PMID 38123012)
- [Air Pollutants affects regulation of metabolic process] which affects the abundance of Cholesterol, HDL, in Serum, Feces (PMID 38123012)
- [Air Pollutants affects regulation of metabolic process] which affects the abundance of cuminaldehyde, in Serum, Feces (PMID 38123012)
- [Air Pollutants affects regulation of metabolic process] which affects the abundance of indoleacrylic acid, in Serum, Feces (PMID 38123012)
- [Air Pollutants affects regulation of metabolic process] which affects the abundance of Melatonin, in Serum, Feces (PMID 38123012)
- [Air Pollutants results in increased abundance of Particulate Matter] which affects regulation of miRNA metabolic process, in Blood Buffy Coat (PMID 24257509)
- [Air Pollutants results in increased abundance of Soot] which affects regulation of miRNA metabolic process, in Blood Buffy Coat (PMID 24257509)
- [Air Pollutants results in increased abundance of Nitrogen Dioxide] which affects regulation of miRNA transcription, in Plasma (PMID 37037173)
- [Air Pollutants results in increased abundance of Particulate Matter] which affects regulation of miRNA transcription, in Plasma (PMID 37037173)
- [Air Pollutants results in increased abundance of Nitrogen Dioxide] which affects regulation of mitochondrial DNA metabolic process, in Mitochondria (PMID 37192320)
- [Air Pollutants results in increased abundance of Particulate Matter] which affects regulation of mitochondrial DNA metabolic process, in Mitochondria (PMID 37192320)
- [Air Pollutants results in increased abundance of Soot] which affects regulation of mitochondrial DNA metabolic process, in Mitochondria (PMID 37192320)
- [Air Pollutants results in increased abundance of Particulate Matter] which affects regulation of mitochondrial membrane potential, in Olfactory Mucosa, Cells, Cultured, Mitochondria (PMID 32487172)
- [Air Pollutants results in increased abundance of Particulate Matter] which results in increased regulation of mitochondrial membrane potential, in Bronchi, Epithelial Cells, Cell Line, Mitochondria (PMID 30278417)
- [Air Pollutants results in increased abundance of Nitric Oxide] which affects regulation of respiratory system process, in Lung (PMID 22228263)
- [GSTP1 gene SNP affects the susceptibility to [Air Pollutants results in increased abundance of Particulate Matter]] which affects regulation of respiratory system process, in Lung (PMID 22228263)
- [GSTP1 gene SNP affects the susceptibility to [Air Pollutants results in increased abundance of Sulfur Dioxide]] which affects regulation of respiratory system process, in Lung (PMID 22228263)
- [Air Pollutants results in increased abundance of Nitrogen Dioxide] which affects regulation of systemic arterial blood pressure, in Blood Vessels (PMID 27015811)
- [Air Pollutants results in increased abundance of Particulate Matter] which affects regulation of systemic arterial blood pressure, in Blood Vessels (PMID 27015811)
- [Air Pollutants results in increased abundance of Sulfur Dioxide] which affects regulation of systemic arterial blood pressure, in Blood Vessels (PMID 27015811)
- [Air Pollutants results in increased abundance of Carbon Monoxide] which affects regulation of T-helper 17 cell differentiation, in Th17 Cells (PMID 35287715)
- [Air Pollutants results in increased abundance of Nitrogen Dioxide] which affects regulation of T-helper 17 cell differentiation, in Th17 Cells (PMID 35287715)
- [Air Pollutants results in increased abundance of Particulate Matter] which affects regulation of T-helper 17 cell differentiation, in Th17 Cells (PMID 35287715)
- [Air Pollutants results in increased abundance of Polycyclic Aromatic Hydrocarbons] which affects regulation of T-helper 17 cell differentiation, in Th17 Cells (PMID 35287715)
- [Air Pollutants results in increased abundance of Nitrogen Dioxide] which affects regulation of T-helper 1 cell differentiation, in Th1 Cells (PMID 35287715)
- [Air Pollutants results in increased abundance of Particulate Matter] which affects regulation of T-helper 1 cell differentiation, in Th1 Cells (PMID 35287715)
- [Air Pollutants results in increased abundance of Polycyclic Aromatic Hydrocarbons] which affects regulation of T-helper 1 cell differentiation, in Th1 Cells (PMID 35287715)
- [Air Pollutants results in increased abundance of Nitrogen Dioxide] which affects regulation of T-helper 2 cell differentiation, in Th2 Cells (PMID 35287715)
- [Air Pollutants results in increased abundance of Particulate Matter] which affects regulation of T-helper 2 cell differentiation, in Th2 Cells (PMID 35287715)
- Air Pollutants results in decreased respiratory system process, in Lung (PMID 31861594)
- [Air Pollutants results in increased abundance of Malondialdehyde] which results in decreased respiratory system process, in Lung (PMID 18234317)
- [Air Pollutants results in increased abundance of Particulate Matter] which results in decreased respiratory system process, in Lung (PMID 28424066)
- [BICD1 intron SNP results in increased susceptibility to [Air Pollutants results in increased abundance of Particulate Matter]] which results in decreased respiratory system process, in Lung (PMID 31846791)
- [CYP1A1 gene SNP affects the susceptibility to [Air Pollutants results in increased abundance of Particulate Matter]] which results in decreased respiratory system process, in Lung (PMID 29627601)
- [IL1F10 gene SNP results in increased susceptibility to [Air Pollutants results in increased abundance of Particulate Matter]] which results in decreased respiratory system process, in Lung (PMID 31846791)
- [IL1RN gene SNP results in increased susceptibility to [Air Pollutants results in increased abundance of Particulate Matter]] which results in decreased respiratory system process, in Lung (PMID 31846791)
- [KITLG gene SNP affects the susceptibility to [Air Pollutants results in increased abundance of Sulfur Dioxide]] which affects respiratory system process, in Lung (PMID 32327564)
- [[Vehicle Emissions results in increased abundance of Air Pollutants] which results in increased abundance of Nitrogen Dioxide] which results in decreased respiratory system process, in Lung (PMID 37141245)
- [[Vehicle Emissions results in increased abundance of Air Pollutants] which results in increased abundance of Particulate Matter] which results in decreased respiratory system process, in Lung (PMID 28179003)
- [Air Pollutants results in increased abundance of Carbon Monoxide] which results in decreased response to bronchodilator, in Lung (PMID 26187234)
- [Air Pollutants results in increased abundance of Nitrogen Dioxide] which results in increased response to oxidative stress, in Blood Vessels (PMID 27015811)
- [Air Pollutants results in increased abundance of Particulate Matter] which results in increased response to oxidative stress, in Blood Vessels (PMID 27015811)
- [Air Pollutants results in increased abundance of Sulfur Dioxide] which results in increased response to oxidative stress, in Blood Vessels (PMID 27015811)
- [Air Pollutants results in increased abundance of [Acrolein co-treated with methacrylaldehyde co-treated with alpha-pinene co-treated with Ozone]] which results in increased RNA modification, in Lung, Cell Line (PMID 32699268)
- [[Air Pollutants results in increased abundance of [Acrolein co-treated with methacrylaldehyde co-treated with alpha-pinene co-treated with Ozone]] which results in increased RNA modification] which results in increased abundance of 8-hydroxyguanosine, in Lung, Cell Line (PMID 32699268)
- [[Air Pollutants results in increased abundance of Ozone] which affects serine family amino acid metabolic process] which affects the abundance of Cysteine, in Serum (PMID 35091019)
- [[Air Pollutants results in increased abundance of [Particulate Matter co-treated with Nitrogen Dioxide]] which affects serine family amino acid metabolic process] which affects the abundance of Choline, in Serum (PMID 35091019)
- [[Air Pollutants results in increased abundance of [Particulate Matter co-treated with Nitrogen Dioxide]] which affects serine family amino acid metabolic process] which affects the abundance of Serine, in Serum (PMID 35091019)
- [[Coal results in increased abundance of Air Pollutants] which results in increased abundance of Particulate Matter] which affects social behavior (PMID 34257388)
- [Air Pollutants results in increased abundance of Particulate Matter] which results in increased superoxide dismutase activity, in Bronchi, Epithelial Cells, Cell Line (PMID 30278417)
- [Air Pollutants results in increased abundance of Particulate Matter] which results in increased superoxide dismutase activity, in Bronchi, Epithelial Cells, Cells, Cultured (PMID 30278417)
- Air Pollutants results in increased T cell activation, in Lung (PMID 21996054)
- [Air Pollutants results in increased abundance of Carbon Monoxide] which affects T cell homeostasis, in Th1 Cells, Th2 Cells, Th17 Cells (PMID 33603036)
- [Air Pollutants results in increased abundance of Nitrogen Dioxide] which affects T cell homeostasis, in CD4-Positive T-Lymphocytes (PMID 33603036)
- [Air Pollutants results in increased abundance of Nitrogen Oxides] which affects T cell homeostasis, in CD4-Positive T-Lymphocytes, CD8-Positive T-Lymphocytes (PMID 33603036)
- [Air Pollutants results in increased abundance of Ozone] which affects T cell homeostasis, in Th1 Cells, Th2 Cells, Th17 Cells (PMID 33603036)
- [Air Pollutants results in increased abundance of Particulate Matter] which affects T cell homeostasis, in Th1 Cells, Th2 Cells, Th17 Cells (PMID 33603036)
- [Air Pollutants results in increased abundance of Polycyclic Aromatic Hydrocarbons] which affects T cell homeostasis, in CD4-Positive T-Lymphocytes, CD8-Positive T-Lymphocytes (PMID 33603036)
- [Air Pollutants results in increased abundance of Particulate Matter] which results in increased telomerase activity, in Bronchi, Epithelial Cells, Cell Line, Transformed, Mitochondria (PMID 25460656)
- Air Pollutants results in decreased telomere maintenance, in Leukocytes (PMID 19772576)
- [[TNF gene SNP affects the susceptibility to [[Air Pollutants results in increased abundance of Fuel Oils] which results in increased abundance of Sulfur Dioxide]] which results in increased tumor necrosis factor production] which results in increased secretion of TNF protein, in Blood (PMID 24056475)
- [[Air Pollutants results in increased abundance of [Particulate Matter co-treated with Nitrogen Dioxide]] which affects uridine metabolic process] which affects the abundance of Uridine, in Serum (PMID 35091019)
- [Air Pollutants results in increased abundance of Particulate Matter] which results in increased viral RNA genome replication, in A549 Cells (PMID 31669364)
